Reaction: UDP (MNXM1102128) + G00013 (MNXM9313) = UDP-N-acetyl-alpha-D-glucosamine (MNXM1104529) + G00012 (MNXM9328)
Not balanced or not checked.
Compounds:
- UDP (MNXM1102128; chebi:58223), C9H11N2O12P2, charge -3, SMILES O=C1C=CN([C@@H]2O[C@H](COP(=O)([O-])OP(=O)([O-])[O-])[C@@H](O)[C@H]2O)C(=O)N1
- G00013 (MNXM9313; keggG:G00013)
- UDP-N-acetyl-alpha-D-glucosamine (MNXM1104529; chebi:57705), C17H25N3O17P2, charge -2, SMILES CC(=O)N[C@H]1[C@@H](OP(=O)([O-])OP(=O)([O-])OC[C@H]2O[C@@H](N3C=CC(=O)NC3=O)[C@H](O)[C@@H]2O)O[C@H](CO)[C@@H](O)[C@@H]1O
- G00012 (MNXM9328; keggG:G00012)

The same reaction in each source database:
- ModelSEED: UDP-N-acetylglucosamine + G00012 = UDP + G00013

Names: alpha-1,3-mannosyl-glycoprotein beta-1,2-N-acetylglucosaminyltransferase, putative; R_R05983_c; alpha-1,3-mannosyl-glycoprotein 2-beta-N-acetylglucosaminyltransferase
EC numbers: 2.4.1.101 (alpha-1,3-mannosyl-glycoprotein 2-beta-N-acetylglucosaminyltransferase)
Source identifiers: ModelSEED rxn31291
MetaNetX MNXR179727
